Organism: Xanthomonas campestris pv. campestris (strain ATCC 33913 / DSM 3586 / NCPPB 528 / LMG 568 / P 25)

Sub-pathway: 1-deoxy-D-xylulose 5-phosphate from D-glyceraldehyde 3-phosphate and pyruvate
Step 1 of 1: 1-deoxy-D-xylulose-5-phosphate synthase, gene dxs (XCC2434), UniProt Q8P815, EC 2.2.1.7
  D-glyceraldehyde 3-phosphate + pyruvate + H(+) = 1-deoxy-D-xylulose 5-phosphate + CO2 [RHEA:12605]
  Cofactors: Mg(2+), thiamine diphosphate
  Evidence for the pathway: by sequence model

Pathway: 1-deoxy-D-xylulose 5-phosphate biosynthesis (metabolic intermediate biosynthesis) in Xanthomonas campestris pv. campestris (strain ATCC 33913 / DSM 3586 / NCPPB 528 / LMG 568 / P 25).
